Organism: Homo sapiens
Source: TRRUST v2
Content: regulatory links found by sentence-based text mining and checked by hand

Repressed targets (1):
- TCF4 (transcription factor 4): PMID 15126340

Transcription factor: HOXB1 (homeobox B1)
